ADCY8 (Homo sapiens): relations recorded in Comparative Toxicogenomics Database
Pathway Commons computed the links between genes from records about chemicals. Many just mean that two genes share a chemical or a treatment in the cited papers.

ADCY8 is affected by 2-palmitoylglycerol [PMID 37199045]; CGP 52608 [PMID 28238834]; O-methyleugenol [PMID 32234424]; aristolochic acid A [PMID 33212167]; arsenite(3-) [PMID 23974009]; benzo[a]pyrene [PMID 27901495]; cyclosporin A [PMID 20106945]; dioxygen [PMID 24236059]; doxorubicin [PMID 30031762]; ethylparaben [PMID 37690743]; fonofos [PMID 22847954]; lead(0) [PMID 28903495]; parathion [PMID 22847954]; sodium arsenite [PMID 29301061]; sunitinib [PMID 31533062]; temozolomide [PMID 31758290]; terbufos [PMID 22847954]; valproic acid [PMID 23179753, 27188386, 28853863, 29201983].
ADCY8 is in a complex with RORA.